TetR/AcrR family transcriptional regulator, fatty acid biosynthesis regulator
KEGG ortholog K22105
Symbol: fabR

Functional classification
KEGG Orthology (KO) > Brite Hierarchies > Protein families: genetic information processing > Transcription factors
Transcription factors > Prokaryotic type > Helix-turn-helix > TetR/AcrR family

Genes in model organisms
Escherichia coli K-12 MG1655: fabR
Pseudomonas aeruginosa PAO1: desT

Cross-references
COG: COG1309

References
Zhu K et al. Transcriptional regulation of membrane lipid homeostasis in Escherichia coli. J Biol Chem 284:34880-8 (2009) PMID:19854834
